Cromolyn Sodium
Homo sapiens, Comparative Toxicogenomics Database, MeSH D004205

Cromolyn Sodium results in decreased expression of mRNA:
- DNMT1, METTL3 (PMID 35961540)

Cromolyn Sodium results in decreased expression of protein:
- DNMT1, METTL3 (PMID 35961540)

Cromolyn Sodium results in decreased phosphorylation of protein:
- MAPK1, MAPK3 (PMID 35961540)

Cromolyn Sodium results in increased expression of protein:
- ABCG2 (PMID 36464070)

Cromolyn Sodium affects the localization of protein:
- GPR35 (PMID 22967846)

Cromolyn Sodium results in increased secretion of protein:
- TGFB1 (PMID 35007524)

Interactions in context:
- 2-hydroxy-4-(4-(5-(2-methyl-3-phenylprop-2-enylidene)-4-oxo-2-sulfanylidene-1,3-thiazolidin-3-yl)butanoylamino)benzoic acid inhibits the reaction [Cromolyn Sodium affects the localization of GPR35 protein] (PMID 22967846)
- 2-hydroxy-4-(4-(5-(2-methyl-3-phenylprop-2-enylidene)-4-oxo-2-sulfanylidene-1,3-thiazolidin-3-yl)butanoylamino)benzoic acid inhibits the reaction [Cromolyn Sodium binds to and results in increased activity of GPR35 protein] (PMID 22967846)
- Cromolyn Sodium binds to and results in increased activity of GPR35 protein (PMID 20919992, 22967846)
- methyl 5-((tert-butylcarbamothioylhydrazinylidene)methyl)-1-(2,4-difluorophenyl)pyrazole-4-carboxylate inhibits the reaction [Cromolyn Sodium affects the localization of GPR35 protein] (PMID 22967846)
- methyl 5-((tert-butylcarbamothioylhydrazinylidene)methyl)-1-(2,4-difluorophenyl)pyrazole-4-carboxylate inhibits the reaction [Cromolyn Sodium binds to and results in increased activity of GPR35 protein] (PMID 22967846)
- [1-Methyl-4-phenyl-1,2,3,6-tetrahydropyridine co-treated with Cromolyn Sodium] results in increased secretion of TGFB1 protein (PMID 35007524)
- [1-Methyl-4-phenyl-1,2,3,6-tetrahydropyridine co-treated with masitinib co-treated with Cromolyn Sodium] results in increased secretion of TGFB1 protein (PMID 35007524)
- [masitinib co-treated with Cromolyn Sodium] results in increased secretion of TGFB1 protein (PMID 35007524)

Effects on cell and tissue processes:
- [Cromolyn Sodium co-treated with masitinib] inhibits the reaction [1-Methyl-4-phenyl-1,2,3,6-tetrahydropyridine results in increased apoptotic process], in Neurons, Cell Line, Tumor (PMID 35007524)
- Cromolyn Sodium inhibits the reaction [1-Methyl-4-phenyl-1,2,3,6-tetrahydropyridine results in increased apoptotic process], in Neurons, Cell Line, Tumor (PMID 35007524)
- Cromolyn Sodium inhibits the reaction [1-Methyl-4-phenyl-1,2,3,6-tetrahydropyridine results in decreased cellular metabolic process], in Neurons, Cell Line, Tumor (PMID 35007524)
- Cromolyn Sodium results in decreased cellular metabolic process, in Neurons, Cell Line, Tumor (PMID 35007524)
- [masitinib co-treated with Cromolyn Sodium] inhibits the reaction [1-Methyl-4-phenyl-1,2,3,6-tetrahydropyridine results in decreased cellular metabolic process], in Neurons, Cell Line, Tumor (PMID 35007524)
- Cromolyn Sodium results in decreased histamine secretion mediated by immunoglobulin, in Cells, Cultured (PMID 9024994)
- Cromolyn Sodium results in decreased leukocyte degranulation, in Mast Cells (PMID 15794416)
- [Cromolyn Sodium co-treated with masitinib] inhibits the reaction [[1-Methyl-4-phenyl-1,2,3,6-tetrahydropyridine affects nitric oxide metabolic process] which results in increased abundance of Nitric Oxide], in Neurons, Cell Line, Tumor (PMID 35007524)
- [Cromolyn Sodium results in decreased expression of METTL3 mRNA] which affects RNA methylation, in MCF-7 Cells (PMID 35961540)
- Cromolyn Sodium inhibits the reaction [CRH results in increased vasodilation], in Skin (PMID 14602784)
